Organism: Burkholderia ambifaria (strain MC40-6)

Member: Elongation factor P, gene efp (BamMC406_1021), UniProt B1YVN1
  Location: Cytoplasm
  Function: Involved in peptide bond synthesis. Stimulates efficient translation and peptide-bond synthesis on native or reconstituted 70S ribosomes in vitro. Probably functions indirectly by altering the affinity of the ribosome for aminoacyl-tRNA, thus increasing their reactivity as acceptors for peptidyl transferase.
  Evidence for the pathway: by sequence model

Pathway: polypeptide chain elongation (protein biosynthesis) in Burkholderia ambifaria (strain MC40-6).
